Terpenes
organism not stated, Comparative Toxicogenomics Database, MeSH D013729

Terpenes results in increased degradation of:
- HMGCR (PMID 30662405)

Effects on cell and tissue processes:
- Terpenes affects response to statin (PMID 30662405)
